L-isoleucine biosynthesis in Spinacia oleracea (Spinach)

Class: Amino-acid biosynthesis

Sub-pathway: L-isoleucine from 2-oxobutanoate
Step 2 of 4: Ketol-acid reductoisomerase, chloroplastic, gene AHRI, UniProt Q01292, EC 1.1.1.86
  (2R)-2,3-dihydroxy-3-methylbutanoate + NADP(+) = (2S)-2-acetolactate + NADPH + H(+) [RHEA:22068]
  (2R,3R)-2,3-dihydroxy-3-methylpentanoate + NADP(+) = (S)-2-ethyl-2-hydroxy-3-oxobutanoate + NADPH + H(+) [RHEA:13493]
  Cofactors: Mg(2+)
  Location: Plastid, chloroplast
